A compound

## Properties
  Formula: C13H16ClNO. HCl
  Exact mass: 273.0687
  Mol weight: 274.18

The compound described above: Ketamine hydrochloride
KEGG compound C07843

## Comment
  Same as: D00711

## Cross-references
  CAS: 1867-66-9
  PubChem: 10045
